1-butanone, 4-(methylamino)-1-(3-pyridinyl)- (cpd24173) in ModelSEED biochemistry

formula C10H15N2O, charge 1, mass 178.0; SMILES C[NH2+]CCCC(=O)c1cccnc1; InChIKey SGDIDUFQYHRMPR-UHFFFAOYSA-O

Synonyms: 4-(Methylamino)-1-(pyridin-3-yl)butan-1-one; 4-(methylamino)-1-(3-pyridyl)-1-butanone; 4-(methylamino)-1-(pyridin-3-yl)butan-1-one; 4-(methylammonio)-1-(pyridin-3-yl)butan-1-one; N-methyl-4-oxo-4-(pyridin-3-yl)butan-1-aminium; Pseudooxynicotine; pseudooxynicotine; pseudooxynicotine(1+)

KEGG C20361; MetaCyc CPD-14092; ChEBI 66878

Consumed in:
- 1-butanone, 4-(methylamino)-1-(3-pyridinyl)- => H2O + N-methylmyosmine (rxn23365)
- 2 H2O + O2 + 1-butanone, 4-(methylamino)-1-(3-pyridinyl)- => H2O2 + 3 H+ + Methanamine + 3-Succinoylpyridine (rxn23372, EC 1.3.99.-)
- H2O + O2 + 1-butanone, 4-(methylamino)-1-(3-pyridinyl)- => H2O2 + Methanamine + 4-Oxo-1-(3-pyridyl)-1-butanone (rxn23373, EC 1.4.3.-, 1.4.3.24)
- 1-butanone, 4-(methylamino)-1-(3-pyridinyl)- => 2'-hydroxynicotine (rxn26796)